Organism: Bos taurus
Source: UbiBrowser, known E3 ligase substrates

Substrates (1):
- TRIM17 (tripartite motif containing 17): PMID 22199232

E3 family: RING
E3 ubiquitin ligase: TRIM17 (tripartite motif containing 17)
